Reaction: Diacylglycerol(plasmodium,C18:1,C18:2) (MNXM1092776) + CDP-ethanolamine (MNXM1103456) = Phosphatidyl ethanolamine(plasmodium,C18:1,C18:2) (MNXM1093926) + CMP (MNXM1103302)
Not balanced or not checked.
Compounds:
- Diacylglycerol(plasmodium,C18:1,C18:2) (MNXM1092776; biggM:dag_pf_18_1_18_2)
- CDP-ethanolamine (MNXM1103456; chebi:57876), C11H19N4O11P2, charge -1, SMILES NC1=NC(=O)N([C@@H]2O[C@H](COP(=O)([O-])OP(=O)([O-])OCC[NH3+])[C@@H](O)[C@H]2O)C=C1
- Phosphatidyl ethanolamine(plasmodium,C18:1,C18:2) (MNXM1093926; biggM:pe_pf_18_1_18_2)
- CMP (MNXM1103302; chebi:60377), C9H12N3O8P, charge -2, SMILES NC1=NC(=O)N([C@@H]2O[C@H](COP(=O)([O-])[O-])[C@@H](O)[C@H]2O)C=C1

The same reaction in each source database:
- BiGG: CMP C9H12N3O8P + H+ + Phosphatidyl ethanolamine(plasmodium,C18:1,C18:2) = CDPethanolamine C11H19N4O11P2 + Diacylglycerol(plasmodium,C18:1,C18:2)

Names: Ethanolamine phosphotransferase(C18:1,C18:2)

Source identifiers: BiGG CEPTE_18_1_18_4
MetaNetX MNXR155208
